RHEA:23156: indoleacetaldoxime dehydratase

Enzyme classification: EC 4.8.1.3, indoleacetaldoxime dehydratase
Equation: (E)-(indol-3-yl)acetaldehyde oxime = (indol-3-yl)acetonitrile + H2O
Left side:
- (E)-(indol-3-yl)acetaldehyde oxime [(E)-indol-3-ylacetaldehyde oxime]: CHEBI:17545; formula C10H10N2O, charge 0; SMILES O/N=C/Cc1c[nH]c2ccccc12
Right side:
- (indol-3-yl)acetonitrile [indole-3-acetonitrile]: CHEBI:17566; formula C10H8N2, charge 0; SMILES N#CCc1c[nH]c2ccccc12
- H2O [water]: CHEBI:15377; formula H2O, charge 0; SMILES O
Reaction SMILES (left to right): O/N=C/CC1=CNC2=C1/C=C\C=C/2>>N#CCC1=CN/C2=C\C=C/C=C\12.[H]O[H]
Status: approved, chemically balanced.
Gene Ontology function: GO:0047720 indoleacetaldoxime dehydratase activity
Cross-references: MetaCyc RXN-1403; KEGG R04093

Enzymes curated in Swiss-Prot (1 proteins, 1 organisms):
- Arabidopsis thaliana (Mouse-ear cress): CYP71A13, Indoleacetaldoxime dehydratase (O49342; experimental; PMID:17573535)

Literature: PMID:17573535
